Organism: Homo sapiens

Regulation collected from pathway and interaction resources:
- FOXP3 (Forkhead box protein P3) regulates transcription of [this gene product] [HTRIdb; PMID 20554955]

Target: HMHB1
Identifier: O97980
Protein name: Minor histocompatibility protein HB-1